Possible Mus musculus genes, matched automatically to the figure's text: Adipor1, Ell, El1

Caption: Schematic representation of the effect of high salt and Angiotensin II (Ang II) on cardiac adiponectin signaling. (A) In normal conditions, it is known that adiponectin acts through the adiponectin receptor (AdipoR1) present on the cell surface to improve cardiac muscle survival, insulin sensitivity, and mitochondrial function. Our data suggest presence of AdipoR1 on the mitochondrial surface and imply a potential intracrine signaling for adiponectin via mitochondrial AdipoR1. (B) In conditions of high salt, both adiponectin and AdipoR1 expression are suppressed, which decreases cell survival, insulin sensitivity, and mitochondrial function, ultimately leading to cardiac dysfunction. (C) Treatment of cardiac cells with Ang II increases adiponection expression via Ang II Type 2 (AT2R)-mediated activation of the nitric oxide/cGMP/Protein Kinase G pathway (as shown in literature; ). (D) Co-treatement of cardiac cells in high salt with Ang II abolishes the suppressive effects of high salt on AdipoR1 expression (returning it to normal levels) while their effect on cardiac adiponectin needs to be studied. [Color online.]
Paper: Regulation of the cardioprotective adiponectin and its receptor AdipoR1 by salt. Nicholas Arnold, et al. Can J Physiol Pharmacol. 2017 Mar;95(3):305-309. PMC6372100, F4
Pathway figure: Schematic representation of the effect of high salt and Angiotensin II (Ang II) on cardiac adiponectin signaling
